Curated chemical-gene interactions, Comparative Toxicogenomics Database
Organism: Sus scrofa

The compound results in increased expression of mRNA:
- VEGFA (PMID 15089098)

Interactions in context:
- the compound promotes the reaction [sodium arsenite results in increased expression of VEGFA mRNA] (PMID 15089098)

Compound: R 59949 (MeSH C058544)
